Data on one enzyme class from the literature (BRENDA)
Reaction: Isopyridoxal + NAD+ + H2O = 5-pyridoxate + NADH + H+

Natural substrates and products:
- isopyridoxal + NAD+ + H2O -> 5-pyridoxate + NADH + H+ (the enzyme participates in the degradation of pyridoxine); Arthrobacter sp. Cr-7 [Lee 1986]

Substrates and products:
- isopyridoxal + NAD+ + H2O -> 5-pyridoxate + NADH + H+ (the enzyme also catalyses the activity of EC 1.1.1.416, isopyridoxal dehydrogenase (5-pyridoxolactone-forming)); Arthrobacter sp. Cr-7 [Lee 1986]

Cofactors:
- NAD+ (no activity with NADP+ or thionicotinamide adenine dinucleotide); Arthrobacter sp. Cr-7 [Lee 1986]

Inhibitors (-):
- 4-deoxyisopyridoxal (competitive); Arthrobacter sp. Cr-7 [Lee 1986]
- 5-pyridoxic acid (competitive); Arthrobacter sp. Cr-7 [Lee 1986]
- DTNB (0.005 mM, 50% loss of activity after 1 h); Arthrobacter sp. Cr-7 [Lee 1986]
- HgCl2 (0.02 mM, 67% loss of activity after 1 h); Arthrobacter sp. Cr-7 [Lee 1986]
- N-ethylmaleimide (2.5 mM, 71% loss of activity after 1 h); Arthrobacter sp. Cr-7 [Lee 1986]
- NADH (noncompetitive); Arthrobacter sp. Cr-7 [Lee 1986]
- PCMB (0.005 mM, 75% loss of activity after 1 h); Arthrobacter sp. Cr-7 [Lee 1986]
- Thionicotinamide adenine dinucleotide (noncompetitive); Arthrobacter sp. Cr-7 [Lee 1986]

Ki:
- 0.00065 mM for 4-deoxyisopyridoxal (pH 8.0, 25°C); Arthrobacter sp. Cr-7 [Lee 1986]
- 0.13 mM for Thionicotinamide adenine dinucleotide (pH 8.0, 25°C); Arthrobacter sp. Cr-7 [Lee 1986]
- 0.25 mM for NADH (pH 8.0, 25°C); Arthrobacter sp. Cr-7 [Lee 1986]
- 0.7 mM for 5-pyridoxic acid (pH 8.0, 25°C); Arthrobacter sp. Cr-7 [Lee 1986]

KM:
- 0.04 mM for Isopyridoxal (pH 8.0, 25°C); Arthrobacter sp. Cr-7 [Lee 1986]
- 0.04 mM for NAD+ (pH 8.0, 25°C); Arthrobacter sp. Cr-7 [Lee 1986]

kcat:
- 10 s-1 for Isopyridoxal (pH 8.0, 25°C); Arthrobacter sp. Cr-7 [Lee 1986]

Function:
- metabolism (the enzyme participates in the degradation of pyridoxine); Arthrobacter sp. Cr-7 [Lee 1986]

Expression:
- up-regulated (the enzyme is induced in response to growth of the organisms on pyridoxine); Arthrobacter sp. Cr-7 [Lee 1986]

Subunits:
- homotetramer (4 * 60000, SDS-PAGE); Arthrobacter sp. Cr-7 [Lee 1986]

Molecular weight:
- 242000 Da (gel filtration); Arthrobacter sp. Cr-7 [Lee 1986]

pH optimum:
- 8-8.6; Arthrobacter sp. Cr-7 [Lee 1986]

Enzyme: EC 1.2.1.102: isopyridoxal dehydrogenase (5-pyridoxate-forming).
Class: Oxidoreductases > Acting on the aldehyde or oxo group of donors > With NAD+ or NADP+ as acceptor
Synonyms: isopyridoxal dehydrogenase
MetaCyc pathways: vitamin B6 degradation II
Protein:
- Arthrobacter sp. Cr-7 [Lee 1986]
Names used:
- isopyridoxal dehydrogenase; Arthrobacter sp. Cr-7 [Lee 1986]

References:
[Lee 1986] Lee, Y.; Nelson, M.; Snell, E. Enzymes of vitamin B6 degradation. Purification and properties of isopyridoxal dehydrogenase and 5-formyl-3-hydroxy-2-methylpyridine-4-carboxylic-acid dehydrogenase (1986), J. Biol. Chem., 261, 15106-15111 .